Relations of Homo sapiens 5alpha-cholest-7-en-3beta-ol in PathBank, through Pathway Commons
The pairs below are inferred automatically from reactions and complexes. Any citations are for those, not for the pair itself.

5alpha-cholest-7-en-3beta-ol is produced from 5alpha-cholest-8-en-3beta-ol [PMID 4475632, 5810070, 10391218, 10391219, 11111101, 12133002 and 2 more].